2-[4-[3-[2-(trifluoromethyl)-9-thioxanthenylidene]propyl]-1-piperazinyl]ethanol
Type: chemical
Organism: Homo sapiens
Identifier: CHEBI:93235

Targets:
1. 2-[4-[3-[2-(trifluoromethyl)-9-thioxanthenylidene]propyl]-1-piperazinyl]ethanol (chemical) down-regulates the activity of DRD2 by chemical inhibition. PMID 8301582
2. 2-[4-[3-[2-(trifluoromethyl)-9-thioxanthenylidene]propyl]-1-piperazinyl]ethanol (chemical) down-regulates the activity of DRD3 by chemical inhibition. PMID 8301582